Pathway figure: Three signaling pathways in the progression of osteoarthritis: Wnt, NF‐KB, and AMPK signaling pathways
Paper: Osteoarthritis: Mechanisms and Therapeutic Advances. Wei Liu, et al. MedComm (2020). 2025 Aug;6(8). PMC12314552, F4
Automatic matches of the figure's words to Homo sapiens gene names (unchecked): MSN, TRADD, FADD

Caption: Three signaling pathways in the progression of osteoarthritis: Wnt, NF‐κB, and AMPK signaling pathways. (A) The role of cell‐specific noncanonical Wnt signaling, which is mainly activated by Wnt5a, regulates the metabolism of chondrocytes, synovial cells, osteoblasts, and osteoclasts and is involved in the development of OA. Reproduced with permission from Ref. [81], Copyright 2019, Springer Nature. (B) Schematic illustration of application and mechanism of the HA/Wnt16@MSN system for synergistic therapy in temporomandibular joint osteoarthritis by regulating Wnt/βcatenin signaling. Reproduced with permission from Ref. [89], Copyright 2024, Wiley. (C) Wingless/integrated (WNTs) can signal through β‐catenin‐dependent (or canonical) WNT signaling, WNT–PCP signaling or WNT–Ca2+ signaling. Reproduced with permission from Ref. [92], Copyright 2021, The authors. (D) Activation and regulation of canonical NF‐κB pathway. Reproduced with permission from Ref. [94], Copyright 2020, Springer Nature. (E) MiRNAs, lncRNAs, and circRNAs regulate the NF‐κB pathway, which influences inflammation, the ECM, chondrocyte function and osteoclast differentiation. Reproduced with permission from Ref. [96], Copyright 2022, Elsevier. (F) Most common signaling pathways involved in OA and the related crosstalk. Reproduced with permission from Ref. [102], Copyright 2024, Elsevier
